Reaction: S-SAMP-SAP-E1-L-cysteine (MNXM1091431) + diphosphate (MNXM11) + AMP (MNXM728294) = ATP (MNXM3) + an [L-cysteine desulfurase] (MNXM6308) + N-Alkylglycine (MNXM728582)
Not balanced or not checked.
Compounds:
- S-SAMP-SAP-E1-L-cysteine (MNXM1091431; seedM:cpd36743), C5H9N2O2S*3, charge 2, SMILES [*][NH2+]CC(=O)SC[C@H]([NH2+][*])C([*])=O
- diphosphate (MNXM11; chebi:33019), HO7P2, charge -3, SMILES [H]OP(=O)([O-])OP(=O)([O-])[O-]
- AMP (MNXM728294; chebi:456215), C10H12N5O7P, charge -2, SMILES NC1=NC=NC2=C1N=CN2[C@@H]1O[C@H](COP(=O)([O-])[O-])[C@@H](O)[C@H]1O
- ATP (MNXM3; chebi:30616), C10H12N5O13P3, charge -4, SMILES NC1=NC=NC2=C1N=CN2[C@@H]1O[C@H](COP(=O)([O-])OP(=O)([O-])OP(=O)([O-])[O-])[C@@H](O)[C@H]1O
- an [L-cysteine desulfurase] (MNXM6308; metacycM:L-Cysteine-Desulfurases), C3H5NOS*2, charge 0, SMILES [*]N[C@@H](CS)C([*])=O
- N-Alkylglycine (MNXM728582; seedM:cpd27582), C2H4NO2*, charge 0, SMILES [*][NH2+]CC(=O)[O-]

The same reaction in each source database:
- ModelSEED: ATP + L-Cysteine-Desulfurases + N-Alkylglycine = PPi + AMP + 2 H+ + S-SAMP-SAP-E1-L-cysteine

Names: E1 SAMP-activating enzyme
EC numbers: 6.2.1.55 (E1 SAMP-activating enzyme)
Source identifiers: ModelSEED rxn41451
MetaNetX MNXR184063
